Evi5l (MGI:MGI:2442167)
GO-CAM causal activity model. Organism: Mus musculus.

Annotated activities:
- Evi5l has GTPase activator activity [PMID 16923123]